sodB
Escherichia coli K-12 MG1655, RegulonDB 14.5

Location: 1735378-1735959, forward strand
Promoter sequences: the transcription start is the capital letter

Genes in order:
1. sodB (b1656): superoxide dismutase (Fe)

Transcription units:
- sodB, from promoter sodBp (sigma70), start -55 from sodB, sequence ttgttacggcaacagggtaagttcatcttttgtctcaccttttaatttgctaccctatccAtacgcacaataaggctattg; repressed by NsrR, CRP-cyclic-AMP, IHF, RyhB, FnrS; ends at a mapped terminator. Unrated evidence, PMID 2180912, 11782507.
